4-Fluorocyclohexadiene-cis,cis-1,2-diol-1-carboxylate (cpd15184) in ModelSEED biochemistry

formula C7H6FO4, charge -1, mass 173.0; SMILES O=C([O-])[C@@]1(O)C=CC(F)=C[C@@H]1O; InChIKey RYKXNMUZCDQGJN-CAHLUQPWSA-M

KEGG C16480

Formed in:
- NADH + O2 + H+ + 4-Fluorobenzoate => NAD + 4-Fluorocyclohexadiene-cis,cis-1,2-diol-1-carboxylate (rxn07898, EC 1.14.12.10)
Consumed in:
- NAD + 4-Fluorocyclohexadiene-cis,cis-1,2-diol-1-carboxylate <=> NADH + CO2 + 4-Fluorocatechol (rxn07901, EC 1.3.1.25)